Causal activity model. Organism: Saccharomyces cerevisiae S288C.

Other statements:
- VID22 (located in nucleus) [direct assay: PMID 26443863]

Gene products: VID22

Model: VID22 Scer is nuclear